fibronectin 1
KEGG ortholog K05717
Symbol: FN1

[Pathways]
* PI3K-Akt signaling pathway (map04151)
* Focal adhesion (map04510)
* ECM-receptor interaction (map04512)
* Integrin signaling (map04518)
* Regulation of actin cytoskeleton (map04810)
* Cytoskeleton in muscle cells (map04820)
* AGE-RAGE signaling pathway in diabetic complications (map04933)
* Bacterial invasion of epithelial cells (map05100)
* Yersinia infection (map05135)
* Amoebiasis (map05146)
* Human papillomavirus infection (map05165)
* Pathways in cancer (map05200)
* Proteoglycans in cancer (map05205)
* Small cell lung cancer (map05222)

[Diseases]
* Glomerulopathy with fibronectin deposits (H01260)
* Spondylometaphyseal dysplasia (H02185)

[Functional classification]
* KEGG Orthology (KO) > Brite Hierarchies > Protein families: genetic information processing > Membrane trafficking
* KEGG Orthology (KO) > Brite Hierarchies > Protein families: signaling and cellular processes > Exosome
* KEGG Orthology (KO) > Brite Hierarchies > Protein families: signaling and cellular processes > Glycosaminoglycan binding proteins
* KEGG Orthology (KO) > Brite Hierarchies > Protein families: signaling and cellular processes > Domain-containing proteins not elsewhere classified
* Membrane trafficking > Endoplasmic reticulum (ER) - Golgi transport > Forward pathways > ER-Golgi intermediate compartment (ERGIC) proteins
* Exosome > Exosomal proteins > Exosomal proteins of bladder cancer cells
* Glycosaminoglycan binding proteins > Heparan sulfate / Heparin > Extracellular matrix molecules
* Domain-containing proteins not elsewhere classified > Fibronectin (FN) domain-containing proteins > Fibronectin type I domain-containing proteins

[Genes in model organisms]
* Homo sapiens (human): FN1
* Mus musculus (house mouse): Fn1
* Rattus norvegicus (rat): Fn1
* Danio rerio (zebrafish): fn1a

[References]
* Kay RA et al. The expression of migration stimulating factor, a potent oncofetal cytokine, is uniquely controlled by 3'-untranslated region-dependent nuclear sequestration of its precursor messenger RNA. Cancer Res 65:10742-9 (2005) doi:10.1158/0008-5472.CAN-05-2038
* Yi M and Ruoslahti E. A fibronectin fragment inhibits tumor growth, angiogenesis, and metastasis. Proc Natl Acad Sci U S A 98:620-4 (2001) doi:10.1073/pnas.98.2.620
* Dean DC et al. Cloning and analysis of the promotor region of the human fibronectin gene. Proc Natl Acad Sci U S A 84:1876-80 (1987) PMID:3031656
